Class: enzyme

Ligands:
BI-3231 (inhibitor, inhibition; human; PMID 36727857)

Target: hydroxysteroid 17-beta dehydrogenase 13
Family: Oxidoreductases
Genes: human HSD17B13; mouse Hsd17b13; rat Hsd17b13